# UTP:pyruvate 2-O-phosphotransferase
KEGG reaction R00659

Equation:
UTP + Pyruvate <=> UDP + Phosphoenolpyruvate

Compounds:
UDP (C00015, C9H14N2O12P2)
Pyruvate (C00022, C3H4O3)
Phosphoenolpyruvate (C00074, C3H5O6P)
UTP (C00075, C9H15N2O15P3)

Enzymes:
pyruvate kinase (EC 2.7.1.40)

Cross-references:
RHEA:
56951
